Organism: Homo sapiens

Regulation collected from pathway and interaction resources:
- CRH (Corticotropin-releasing hormone) activates [this gene product] [BioGRID, CellCall, CellChatDB, CellPhoneDB, CellTalkDB, EMBRACE, Fantom5, Guide2Pharma, HINT, HPMR, HPRD, IntAct, KEGG, KEGG-MEDICUS, Ramilowski2015, SIGNOR, STRING, Wang, connectomeDB2020, iTALK, scConnect; PMID 11123370, 7477349, 7692441, 8536644, 8612563, 9178757, 9326293, 9851694, 10598591, 19124613, 18801728, 20966082, 32004469, 9423932, 11416224]
- UCN (Urocortin) activates [this gene product] [BioGRID, CellChatDB, CellPhoneDB, CellTalkDB, Fantom5, Guide2Pharma, HINT, HPMR, HPRD, Ramilowski2015, STRING, Wang, connectomeDB2020, iTALK, scConnect; PMID 11123370, 11416224, 15450949, 8612563, 9423932, 32004470]
- CALM1 (Calmodulin-1) acts on [this gene product] [CellTalkDB, Fantom5, HPRD, iTALK; PMID 32196115, 15670850]
- GNAS (Neuroendocrine secretory protein 55) acts on [this gene product] [CellTalkDB, EMBRACE, Fantom5, HINT, HPRD, Ramilowski2015, connectomeDB2020, iTALK; PMID 10598591, 32004469]
- GNAS (Protein ALEX) acts on [this gene product] [CellTalkDB, EMBRACE, Fantom5, HINT, HPRD, Ramilowski2015, connectomeDB2020, iTALK; PMID 10598591, 32004469]
- GNAS (Guanine nucleotide-binding protein G(s) subunit alpha isoforms short) acts on [this gene product] [CellTalkDB, EMBRACE, Fantom5, HINT, HPRD, Ramilowski2015, connectomeDB2020, iTALK; PMID 10598591, 32004469]
- GNAS (Guanine nucleotide-binding protein G(s) subunit alpha isoforms XLas) acts on [this gene product] [CellTalkDB, EMBRACE, Fantom5, HINT, HPRD, Ramilowski2015, connectomeDB2020, iTALK; PMID 10598591, 32004469]
- PRKACA (cAMP-dependent protein kinase catalytic subunit alpha) acts on [this gene product] [PhosphoSite, iPTMnet, phosphoELM; PMID 14657255]
- UCN2 (Urocortin-2) activates [this gene product] [CellChatDB, CellPhoneDB, CellTalkDB, EMBRACE, Fantom5, Guide2Pharma, Ramilowski2015, STRING, connectomeDB2020, iTALK, scConnect; PMID 15450949]
- UCN3 (Urocortin-3) activates [this gene product] [CellChatDB, CellTalkDB, Cellinker, Fantom5, HPRD, KEGG, Ramilowski2015, connectomeDB2020, iTALK; PMID 11416224]
- Signalling regulators without a cited paper, each activates [this gene product]: C1QL1, SLC50A1 [KEGG]
- NFKB1 complex induces transcription of [this gene product] [ExTRI, GEREDB, TRRUST; PMID 10628754, 20233629]
- NFKB1+NFKB2 complex induces transcription of [this gene product] [ExTRI, GEREDB, TRRUST; PMID 10628754, 20233629]
- NFKB1+REL complex induces transcription of [this gene product] [ExTRI, GEREDB, TRRUST; PMID 10628754, 20233629]
- NFKB1+RELA complex induces transcription of [this gene product] [ExTRI, GEREDB, TRRUST; PMID 10628754, 20233629]
- NFKB1+RELB complex induces transcription of [this gene product] [ExTRI, GEREDB, TRRUST; PMID 10628754, 20233629]
- NFKB2 complex induces transcription of [this gene product] [ExTRI, GEREDB, TRRUST; PMID 10628754, 20233629]
- NFKB2+REL complex induces transcription of [this gene product] [ExTRI, GEREDB, TRRUST; PMID 10628754, 20233629]
- NFKB2+RELA complex induces transcription of [this gene product] [ExTRI, GEREDB, TRRUST; PMID 10628754, 20233629]
- NFKB2+RELB complex induces transcription of [this gene product] [ExTRI, GEREDB, TRRUST; PMID 10628754, 20233629]
- REL complex induces transcription of [this gene product] [ExTRI, GEREDB, TRRUST; PMID 10628754, 20233629]
- RELA complex induces transcription of [this gene product] [ExTRI, GEREDB, TRRUST; PMID 10628754, 20233629]
- RELA+RELB complex induces transcription of [this gene product] [ExTRI, GEREDB, TRRUST; PMID 10628754, 20233629]
- RELB complex induces transcription of [this gene product] [ExTRI, GEREDB, TRRUST; PMID 10628754, 20233629]
- REL+RELA complex induces transcription of [this gene product] [ExTRI, GEREDB, TRRUST; PMID 10628754, 20233629]
- REL+RELB complex induces transcription of [this gene product] [ExTRI, GEREDB, TRRUST; PMID 10628754, 20233629]
- ESR1 (Estrogen receptor) regulates transcription of [this gene product] [HTRIdb; PMID 18414489]
- NFKB1 (Nuclear factor NF-kappa-B p105 subunit) induces transcription of [this gene product] [TRRUST, DoRothEA confidence D; PMID 20233629]
- RELA (Transcription factor p65) induces transcription of [this gene product] [ExTRI, GEREDB, HOCOMOCO, TRRUST, DoRothEA confidence A; PMID 20233629]
- Phosphorylation at Ser301 by PRKACA [PhosphoSite]
- Phosphorylation at Ser330 by PRKACA [PhosphoSite, phosphoELM]

Intercellular roles and location: cell surface, extracellular, intracellular, plasma membrane, plasma membrane transmembrane, receptor, transmembrane
NetPath pathways: Corticotropin-releasing hormone (CRH)

Target: CRHR1
Identifier: P34998
Protein name: Corticotropin-releasing hormone receptor 1